Ortholog: aldos-2-ulose dehydratase
KEGG ortholog K21899
Symbol: AUDH
EC: 4.2.1.110

Functional classification:
- KEGG Orthology (KO) > Not Included in Pathway or Brite > Unclassified: metabolism > Enzymes with EC numbers
- Enzymes > 4. Lyases > 4.2  Carbon-oxygen lyases > 4.2.1  Hydro-lyases > 4.2.1.110  aldos-2-ulose dehydratase

Cross-references:
- GO: 0033991

References:
- Yu S. Enzymatic description of the anhydrofructose pathway of glycogen degradation II. Gene identification and characterization of the reactions catalyzed by aldos-2-ulose dehydratase that converts 1,5-anhydro-D-fructose to microthecin with ascopyrone M as the intermediate. Biochim Biophys Acta 1723:63-73 (2005) doi:10.1016/j.bbagen.2005.01.004
